ELOVL1 (Homo sapiens): relations recorded in HumanCyc
Pathway Commons derived these pairs by rule from the database's reactions. Any PMIDs belong to those reactions, and may not test the pair.

ELOVL1 catalyses a step that follows the step catalysed by ACACA [PMID 7732023, 9099716, 10677481, 12371743, 16036915, 16854592 and 11 more]; ACACB [PMID 20952656, 23689133]; ACSF3 [PMID 21846720, 23689133].
ELOVL1 catalyses a step that precedes the step catalysed by AACS [PMID 7061490, 12371743, 12623130, 16036915, 18728184, 20102333 and 3 more]; ABHD14B [PMID 23689133, 31478652]; ACAA1 [PMID 6766863, 8584017, 10970790, 11330072, 23689133]; ACAA2 [PMID 8584017, 10970790, 18371312, 23689133]; ACAT1 [PMID 5725512, 8584017, 10970790, 17371050, 23689133]; ACAT2 [PMID 8584017, 10970790, 15733928, 23689133]; ACLY [PMID 1371749, 12371743, 16036915, 18728184, 20937905, 22102020 and 7 more]; ACSBG1 [PMID 10954726, 12371743, 12975357, 16036915, 16371355, 18728184 and 2 more]; ACSBG2 [PMID 10954726, 12371743, 12975357, 16036915, 16371355, 18728184 and 2 more]; ACSF3 [PMID 21846720, 23689133]; ACSL1 [PMID 7061494, 8609415, 9732298, 9784915, 10479480, 10548543 and 14 more]; ACSL3 [PMID 9784915, 10479480, 10548543, 10970790, 11889465, 12371743 and 9 more]; ACSL6 [PMID 10548543, 12371743, 15655248, 16036915, 17379924, 17681178 and 3 more]; ACSM1 [PMID 10434065, 11470804, 23689133]; ACSM3 [PMID 23689133]; ACSM4 [PMID 23689133]; ACSM5 [PMID 23689133]; ACSM6 [PMID 23689133]; ACSS1 [PMID 23689133]; ACSS2 [PMID 10843999, 12371743, 16036915, 18728184, 20937905, 23689133]; ACSS3 [PMID 23689133]; ALDH1B1 [PMID 23689133]; ALDH3A1 [PMID 23689133]; ALDH3B1 [PMID 23689133]; ALDH3B2 [PMID 23689133].
ELOVL1 catalyses a step that precedes the step catalysed by ALDH6A1 [PMID 1527093, 10947204, 23689133]; BCKDHA [PMID 2365818, 3718468, 9621512, 23689133]; BCKDHB [PMID 2365818, 3718468, 9621512, 23689133]; CPT1A [PMID 9691089, 23689133]; CPT1B [PMID 9344464, 23689133]; CPT1C [PMID 23689133]; CPT2 [PMID 1528846, 23689133]; DBT [PMID 2365818, 3718468, 9621512, 23689133]; DHTKD1 [PMID 23141293, 23689133]; DLD [PMID 2365818, 3718468, 9621512, 23689133]; HADHB [PMID 7639525, 8584017, 10970790, 23689133]; SCP2 [PMID 10706581, 23689133]; SLC27A2 [PMID 9784915, 10198260, 10479480, 10749848, 10970790, 11980911 and 7 more]; SLC27A4 [PMID 15653672, 23689133]; SLC27A5 [PMID 6639941, 10479480, 10749848, 10970790, 11980911, 12371743 and 4 more].